# Galactolipid Biosynthesis (SMP0012065, PW012927)

Organism: Arabidopsis thaliana
Category: Metabolite Pathway / Metabolic

## Summary
Galactolipids are a type of glycolipid whose sugar group is galactose. They are the main part of plant photosynthetic membrane lipids where they substitute phospholipids to conserve phosphate for other essential processes . Their synthesis is localized to the chloroplast membranes (membrane-associated enzymes are coloured dark green in the image). First, UDP-galactose:DAG galactosyltransferase catalyzes the conversion of a 1,2-diacyl-sn-glycerol into a 1,2-diacyl-3-O-(beta-D-galactopyranosyl)-sn-glycerol. This compound has two different fates. The first subpathway consists of a single reaction catalyzed by UDP-galactose:MGDG galactosyltransferase whereby 1,2-diacyl-3-O-(beta-D-galactopyranosyl)-sn-glycerol is converted into an alpha,beta-digalactosyldiacylglycerol. This enzyme requires a magesium ion as a cofactor. The second pathway consists of three successive reactions catalyzed by the same enzyme. Galactolipid:galactolipid galactosyltransferase uses a 1,2-diacyl-3-O-(beta-D-galactopyranosyl)-sn-glycerol to first convert another 1,2-diacyl-3-O-(beta-D-galactopyranosyl)-sn-glycerol into a 1,2-diacyl-3-O-[beta-D-galactosyl-(1→6)-beta-D-galactosyl]-sn-glycerol then into a trigalactosyldiacylglycerol and finally into a tetragalactosyldiacylglycerol.

## Proteins
UDP-galactose:MGDG galactosyltransferase (DGD1, Q9S7D1); UDP-galactose:DAG galactosyltransferase (MGD1, O81770); galactolipid:galactolipid galactosyltransferase (SFR2, Q93Y07)

## Metabolites
1,2-diacyl-3-O-(beta-D-galactopyranosyl)-sn-glycerol; 1,2-diacyl-3-O-[beta-D-galactosyl-(1→6)-beta-D-galactosyl]-sn-glycerol; 1,2-diacyl-sn-glycerol; Hydrogen Ion; UDP-galactose; Uridine 5'-diphosphate; alpha,beta-digalactosyldiacylglycerol; tetragalactosyldiacylglycerol; trigalactosyldiacylglycerol

## Steps
1. 1,2-diacyl-sn-glycerol + UDP-galactose => Uridine 5'-diphosphate + Hydrogen Ion + 1,2-diacyl-3-O-(beta-D-galactopyranosyl)-sn-glycerol; catalysed by UDP-galactose:DAG galactosyltransferase (MGD1); EC 2.4.1.46; in chloroplast
2. 1,2-diacyl-3-O-(beta-D-galactopyranosyl)-sn-glycerol + UDP-galactose => alpha,beta-digalactosyldiacylglycerol + Uridine 5'-diphosphate + Hydrogen Ion; catalysed by UDP-galactose:MGDG galactosyltransferase (DGD1); EC 2.4.1.241; in chloroplast
3. 2 1,2-diacyl-3-O-(beta-D-galactopyranosyl)-sn-glycerol => 1,2-diacyl-3-O-[beta-D-galactosyl-(1→6)-beta-D-galactosyl]-sn-glycerol + 1,2-diacyl-sn-glycerol; catalysed by galactolipid:galactolipid galactosyltransferase (SFR2); EC 2.4.1.184; in chloroplast
4. 1,2-diacyl-3-O-(beta-D-galactopyranosyl)-sn-glycerol + 1,2-diacyl-3-O-[beta-D-galactosyl-(1→6)-beta-D-galactosyl]-sn-glycerol => trigalactosyldiacylglycerol + 1,2-diacyl-sn-glycerol; catalysed by galactolipid:galactolipid galactosyltransferase (SFR2); in chloroplast
5. trigalactosyldiacylglycerol + 1,2-diacyl-3-O-(beta-D-galactopyranosyl)-sn-glycerol => tetragalactosyldiacylglycerol + 1,2-diacyl-sn-glycerol; catalysed by galactolipid:galactolipid galactosyltransferase (SFR2); in chloroplast

## Linked pathways
diacylglycerol and triacylglycerol biosynthesis via 1,2-diacyl-sn-glycerol

## References
PMID 10381884, PMID 14600212, PMID 10869420, PMID 11553816, PMID 24905498, PMID 11429410, PMID 15258268, PMID 11130713, PMID 27862469